One subsystem of Koduru2022 - Lactobacillus fermentum ATCC 14931 (BioModels MODEL2210190004), a genome-scale metabolic model of Limosilactobacillus fermentum ATCC 14931: 11 reactions and 13 genes.

1. Deoxyribokinase, EC 2.7.1.15
   ATP + Deoxyribose => 2-Deoxy-D-ribose 5-phosphate + ADP + H+  (cytoplasm)
   Genes: COBRAProtein188 or COBRAProtein190 or COBRAProtein189

2. gluconokinase, EC 2.7.1.12
   ATP + D-Gluconate => 6-Phospho-D-gluconate + ADP + H+  (cytoplasm)
   Genes: COBRAProtein273 or COBRAProtein274

3. phosphogluconate dehydrogenase
   6-Phospho-D-gluconate + NAD+ => CO2 + NADH + D-Ribulose 5-phosphate  (cytoplasm)
   Genes: COBRAProtein272

4. ribose-5-phosphate isomerase, EC 5.3.1.6
   alpha-D-Ribose 5-phosphate <=> D-Ribulose 5-phosphate  (cytoplasm)
   Genes: COBRAProtein457 or COBRAProtein458

5. ribokinase, EC 2.7.1.15
   ATP + D-Ribose => ADP + H+ + alpha-D-Ribose 5-phosphate  (cytoplasm)
   Genes: COBRAProtein189 or COBRAProtein188 or COBRAProtein190

6. phosphoribosylpyrophosphate synthetase, EC 2.7.6.1
   ATP + alpha-D-Ribose 5-phosphate <=> AMP + H+ + 5-Phospho-alpha-D-ribose 1-diphosphate  (cytoplasm)
   Genes: COBRAProtein435

7. transketolase, EC 2.2.1.1
   alpha-D-Ribose 5-phosphate + D-Xylulose 5-phosphate => Glyceraldehyde 3-phosphate + Sedoheptulose 7-phosphate  (cytoplasm)
   Genes: COBRAProtein474

8. transaldolase, EC 2.2.1.2
   Glyceraldehyde 3-phosphate + Sedoheptulose 7-phosphate <=> D-Erythrose 4-phosphate + D-Fructose 6-phosphate  (cytoplasm)
   Genes: COBRAProtein470

9. transketolase, EC 2.2.1.1
   D-Erythrose 4-phosphate + D-Xylulose 5-phosphate => D-Fructose 6-phosphate + Glyceraldehyde 3-phosphate  (cytoplasm)
   Genes: COBRAProtein474

10. 2-dehydro-3-deoxygluconokinase, EC 2.7.1.45
   2-Dehydro-3-deoxy-D-gluconate + ATP => 2-Dehydro-3-deoxy-D-gluconate 6-phosphate + ADP + H+  (cytoplasm)
   Genes: COBRAProtein572

11. L ribulose 5 phosphate 3 epimerase, EC 5.1.3.22
   L-Xylulose 5-phosphate <=> L-Ribulose 5-phosphate  (cytoplasm)
   Genes: COBRAProtein227

Subsystem: Pentose phosphate pathway